# Glycerol-3-phosphate dehydrogenase [NAD+], cytoplasmic (gene GPD1, UniProt Q5EA88, BMDBP00931) (part 47 of 47)

Organism: Bos taurus

## Pathways
De Novo Triacylglycerol Biosynthesis TG(i-24:0/i-24:0/a-17:0) (SMP0111838); De Novo Triacylglycerol Biosynthesis TG(i-24:0/i-24:0/i-12:0) (SMP0111839); De Novo Triacylglycerol Biosynthesis TG(i-24:0/i-24:0/i-13:0) (SMP0111840); De Novo Triacylglycerol Biosynthesis TG(i-24:0/i-24:0/i-14:0) (SMP0111841); De Novo Triacylglycerol Biosynthesis TG(i-24:0/i-24:0/i-15:0) (SMP0111842); De Novo Triacylglycerol Biosynthesis TG(i-24:0/i-24:0/i-16:0) (SMP0111843); De Novo Triacylglycerol Biosynthesis TG(i-24:0/i-24:0/i-17:0) (SMP0111844); De Novo Triacylglycerol Biosynthesis TG(i-24:0/i-24:0/i-18:0) (SMP0111845); De Novo Triacylglycerol Biosynthesis TG(i-24:0/i-24:0/i-24:0) (SMP0111846)

## Associated metabolites
Glycerol 3-phosphate; NAD; NADH